RHEA:43744: tRNA(Ile)-lysidine synthetase (part 2 of 2)

- Mycobacterium bovis (strain ATCC BAA-935 / AF2122/97): tilS, tRNA(Ile)-lysidine synthase (P67152; by sequence model)
- Mycobacterium leprae (strain TN): tilS, tRNA(Ile)-lysidine synthase (O69538; by sequence model)
- Mycobacterium tuberculosis (strain ATCC 25618 / H37Rv): tilS, tRNA(Ile)-lysidine synthase (P9WG53; by sequence model)
- Mycobacterium tuberculosis (strain CDC 1551 / Oshkosh): tilS, tRNA(Ile)-lysidine synthase (P9WG52; by sequence model)
- Mycolicibacterium paratuberculosis (strain ATCC BAA-968 / K-10) (Mycobacterium paratuberculosis): tilS, tRNA(Ile)-lysidine synthase (Q744A3; by sequence model)
- Mycoplasma mycoides subsp. mycoides SC (strain CCUG 32753 / NCTC 10114 / PG1): tilS, tRNA(Ile)-lysidine synthase (Q6MUI9; by sequence model)
- Mycoplasmoides gallisepticum (strain R(low / passage 15 / clone 2)) (Mycoplasma gallisepticum): tilS, tRNA(Ile)-lysidine synthase (Q7NAI9; by sequence model)
- Mycoplasmoides genitalium (strain ATCC 33530 / DSM 19775 / NCTC 10195 / G37) (Mycoplasma genitalium): tilS, tRNA(Ile)-lysidine synthase (P47330; by sequence model)
- Mycoplasmoides pneumoniae (strain ATCC 29342 / M129 / Subtype 1) (Mycoplasma pneumoniae): tilS, tRNA(Ile)-lysidine synthase (P75549; by sequence model)
- Mycoplasmopsis pulmonis (strain UAB CTIP) (Mycoplasma pulmonis): tilS, tRNA(Ile)-lysidine synthase (Q98PE3; by sequence model)
- Neisseria gonorrhoeae (strain ATCC 700825 / FA 1090): tilS, tRNA(Ile)-lysidine synthase (Q5F8F6; by sequence model)
- Neisseria meningitidis serogroup A / serotype 4A (strain DSM 15465 / Z2491): tilS, tRNA(Ile)-lysidine synthase (Q9JUE9; by sequence model)
- Neisseria meningitidis serogroup B (strain ATCC BAA-335 / MC58): tilS1, tRNA(Ile)-lysidine synthase (Q4W568; by sequence model)
- Nephroselmis olivacea (Green alga): tilS, tRNA(Ile)-lysidine synthase, chloroplastic (Q9T390; by sequence model)
- Nitratidesulfovibrio vulgaris (strain ATCC 29579 / DSM 644 / CCUG 34227 / NCIMB 8303 / VKM B-1760 / Hildenborough) (Desulfovibrio vulgaris): tilS, tRNA(Ile)-lysidine synthase (Q72C25; by sequence model)
- Nitrosomonas europaea (strain ATCC 19718 / CIP 103999 / KCTC 2705 / NBRC 14298): tilS, tRNA(Ile)-lysidine synthase (Q82VP4; by sequence model)
- Nocardia farcinica (strain IFM 10152): tilS, tRNA(Ile)-lysidine synthase (Q5Z2W1; by sequence model)
- Nostoc sp. (strain PCC 7120 / SAG 25.82 / UTEX 2576): tilS, tRNA(Ile)-lysidine synthase (Q8YYB8; by sequence model)
- Novosphingobium aromaticivorans (strain ATCC 700278 / DSM 12444 / CCUG 56034 / CIP 105152 / NBRC 16084 / F199): tilS, tRNA(Ile)-lysidine synthase (Q2GC97; by sequence model)
- Oceanobacillus iheyensis (strain DSM 14371 / CIP 107618 / JCM 11309 / KCTC 3954 / HTE831): tilS, tRNA(Ile)-lysidine synthase (Q8EU18; by sequence model)
- Onion yellows phytoplasma (strain OY-M): tilS, tRNA(Ile)-lysidine synthase (Q6YR87; by sequence model)
- Orientia tsutsugamushi (strain Boryong) (Rickettsia tsutsugamushi): tilS, tRNA(Ile)-lysidine synthase (A5CFP2; by sequence model)
- Orientia tsutsugamushi (strain Ikeda) (Rickettsia tsutsugamushi): tilS, tRNA(Ile)-lysidine synthase (B3CUJ5; by sequence model)
- Parabacteroides distasonis (strain ATCC 8503 / DSM 20701 / CIP 104284 / JCM 5825 / NCTC 11152): tilS, tRNA(Ile)-lysidine synthase (A6LBU3; by sequence model)
- Parasynechococcus marenigrum (strain WH8102): tilS, tRNA(Ile)-lysidine synthase (Q7UA26; by sequence model)
- Pasteurella multocida (strain Pm70): tilS, tRNA(Ile)-lysidine synthase (Q9CNY2; by sequence model)
- Pectobacterium atrosepticum (strain SCRI 1043 / ATCC BAA-672) (Erwinia carotovora subsp. atroseptica): tilS, tRNA(Ile)-lysidine synthase (Q6D8C5; by sequence model)
- Persephonella marina (strain DSM 14350 / EX-H1): tilS, tRNA(Ile)-lysidine synthase (C0QU23; by sequence model)
- Petrotoga mobilis (strain DSM 10674 / SJ95): tilS, tRNA(Ile)-lysidine synthase (A9BJK2; by sequence model)
- Photobacterium profundum (strain SS9): tilS, tRNA(Ile)-lysidine synthase (Q6LN41; by sequence model)
- Photorhabdus laumondii subsp. laumondii (strain DSM 15139 / CIP 105565 / TT01) (Photorhabdus luminescens subsp. laumondii): tilS, tRNA(Ile)-lysidine synthase (Q7N8N0; by sequence model)
- Polaromonas naphthalenivorans (strain CJ2): tilS, tRNA(Ile)-lysidine synthase (A1VRB1; by sequence model)
- Porphyra purpurea (Red seaweed) (Ulva purpurea): tilS, tRNA(Ile)-lysidine synthase, chloroplastic (P51383; by sequence model)
- Porphyromonas gingivalis (strain ATCC 33277 / DSM 20709 / CIP 103683 / JCM 12257 / NCTC 11834 / 2561): tilS, tRNA(Ile)-lysidine synthase (B2RMB4; by sequence model)
- Porphyromonas gingivalis (strain ATCC BAA-308 / W83): tilS, tRNA(Ile)-lysidine synthase (Q7MTC4; by sequence model)
- Prochlorococcus marinus (strain MIT 9313): tilS, tRNA(Ile)-lysidine synthase (Q7V987; by sequence model)
- Prochlorococcus marinus (strain NATL1A): tilS, tRNA(Ile)-lysidine synthase (A2C5B5; by sequence model)
- Prochlorococcus marinus (strain NATL2A): tilS, tRNA(Ile)-lysidine synthase (Q46ID9; by sequence model)
- Prochlorococcus marinus (strain SARG / CCMP1375 / SS120): tilS, tRNA(Ile)-lysidine synthase (Q7V9L9; by sequence model)
- Prochlorococcus marinus subsp. pastoris (strain CCMP1986 / NIES-2087 / MED4): tilS, tRNA(Ile)-lysidine synthase (Q7UZL1; by sequence model)
- Proteus mirabilis (strain HI4320): tilS, tRNA(Ile)-lysidine synthase (B4F252; by sequence model)
- Protochlamydia amoebophila (strain UWE25): tilS, tRNA(Ile)-lysidine synthase (Q6MDI6; by sequence model)
- Pseudomonas aeruginosa (strain ATCC 15692 / DSM 22644 / CIP 104116 / JCM 14847 / LMG 12228 / 1C / PRS 101 / PAO1): tilS, tRNA(Ile)-lysidine synthase (Q9HXZ3; by sequence model)
- Pseudomonas fluorescens (strain Pf0-1): tilS, tRNA(Ile)-lysidine synthase (Q3KH95; by sequence model)
- Pseudomonas putida (strain ATCC 47054 / DSM 6125 / CFBP 8728 / NCIMB 11950 / KT2440): tilS, tRNA(Ile)-lysidine synthase (Q88MG3; by sequence model)
- Pseudomonas syringae pv. tomato (strain ATCC BAA-871 / DC3000): tilS, tRNA(Ile)-lysidine synthase (Q886M6; by sequence model)
- Pseudothermotoga lettingae (strain ATCC BAA-301 / DSM 14385 / NBRC 107922 / TMO) (Thermotoga lettingae): tilS, tRNA(Ile)-lysidine synthase (A8F7F8; by sequence model)
- Psychrobacter sp. (strain PRwf-1): tilS, tRNA(Ile)-lysidine synthase (A5WCA0; by sequence model)
- Pyropia yezoensis (Susabi-nori) (Porphyra yezoensis): tilS, tRNA(Ile)-lysidine synthase, chloroplastic (Q1XDA4; by sequence model)
- Ralstonia nicotianae (strain ATCC BAA-1114 / GMI1000) (Ralstonia solanacearum): tilS, tRNA(Ile)-lysidine synthase (Q8Y074; by sequence model)
- Rhizobium meliloti (strain 1021) (Ensifer meliloti) (Sinorhizobium meliloti): tilS, tRNA(Ile)-lysidine synthase (Q92JY3; by sequence model)
- Rhodococcus erythropolis (strain PR4 / NBRC 100887): tilS, tRNA(Ile)-lysidine synthase (C0ZNS6; by sequence model)
- Rhodococcus jostii (strain RHA1): tilS, tRNA(Ile)-lysidine synthase (Q0S8E7; by sequence model)
- Rhodococcus opacus (strain B4): tilS, tRNA(Ile)-lysidine synthase (C1BA63; by sequence model)
- Rhodopirellula baltica (strain DSM 10527 / NCIMB 13988 / SH1): tilS, tRNA(Ile)-lysidine synthase (Q7UNE1; by sequence model)
- Rhodopseudomonas palustris (strain ATCC BAA-98 / CGA009): tilS, tRNA(Ile)-lysidine synthase (Q6NAQ6; by sequence model)
- Rickettsia africae (strain ESF-5): tilS, tRNA(Ile)-lysidine synthase (C3PM75; by sequence model)
- Rickettsia akari (strain Hartford): tilS, tRNA(Ile)-lysidine synthase (A8GLX9; by sequence model)
- Rickettsia bellii (strain OSU 85-389): tilS, tRNA(Ile)-lysidine synthase (A8GY99; by sequence model)
- Rickettsia bellii (strain RML369-C): tilS, tRNA(Ile)-lysidine synthase (Q1RGN9; by sequence model)
- Rickettsia conorii (strain ATCC VR-613 / Malish 7): tilS, tRNA(Ile)-lysidine synthase (Q92JK0; by sequence model)
- Rickettsia felis (strain ATCC VR-1525 / URRWXCal2) (Rickettsia azadi): tilS, tRNA(Ile)-lysidine synthase (Q4UN67; by sequence model)
- Rickettsia massiliae (strain Mtu5): tilS, tRNA(Ile)-lysidine synthase (A8F0E8; by sequence model)
- Rickettsia peacockii (strain Rustic): tilS, tRNA(Ile)-lysidine synthase (C4K162; by sequence model)
- Rickettsia prowazekii (strain Madrid E): tilS, tRNA(Ile)-lysidine synthase (Q9ZEA3; by sequence model)
- Rickettsia rickettsii (strain Iowa): tilS, tRNA(Ile)-lysidine synthase (B0BVY4; by sequence model)
- Rickettsia rickettsii (strain Sheila Smith): tilS, tRNA(Ile)-lysidine synthase (A8GQJ7; by sequence model)
- Rickettsia typhi (strain ATCC VR-144 / Wilmington): tilS, tRNA(Ile)-lysidine synthase (Q68XR8; by sequence model)
- Ruegeria pomeroyi (strain ATCC 700808 / DSM 15171 / DSS-3) (Silicibacter pomeroyi): tilS, tRNA(Ile)-lysidine synthase (Q5LNU7; by sequence model)
- Salinispora arenicola (strain CNS-205): tilS, tRNA(Ile)-lysidine synthase (A8M8I3; by sequence model)
- Salinispora tropica (strain ATCC BAA-916 / DSM 44818 / JCM 13857 / NBRC 105044 / CNB-440): tilS, tRNA(Ile)-lysidine synthase (A4XCT1; by sequence model)
- Salmonella agona (strain SL483): tilS, tRNA(Ile)-lysidine synthase (B5F8V0; by sequence model)
- Salmonella choleraesuis (strain SC-B67): tilS, tRNA(Ile)-lysidine synthase (Q57T19; by sequence model)
- Salmonella dublin (strain CT_02021853): tilS, tRNA(Ile)-lysidine synthase (B5FJ36; by sequence model)
- Salmonella heidelberg (strain SL476): tilS, tRNA(Ile)-lysidine synthase (B4TK64; by sequence model)
- Salmonella newport (strain SL254): tilS, tRNA(Ile)-lysidine synthase (B4SV18; by sequence model)
- Salmonella paratyphi A (strain ATCC 9150 / SARB42): tilS, tRNA(Ile)-lysidine synthase (Q5PD76; by sequence model)
- Salmonella paratyphi B (strain ATCC BAA-1250 / SPB7): tilS, tRNA(Ile)-lysidine synthase (A9N0U0; by sequence model)
- Salmonella schwarzengrund (strain CVM19633): tilS, tRNA(Ile)-lysidine synthase (B4TYE9; by sequence model)
- Salmonella typhi: tilS, tRNA(Ile)-lysidine synthase (Q8Z996; by sequence model)
- Salmonella typhimurium (strain LT2 / SGSC1412 / ATCC 700720): tilS, tRNA(Ile)-lysidine synthase (Q8ZRN5; by sequence model)
- Serratia proteamaculans (strain 568): tilS, tRNA(Ile)-lysidine synthase (A8GIC1; by sequence model)
- Shewanella oneidensis (strain ATCC 700550 / JCM 31522 / CIP 106686 / LMG 19005 / NCIMB 14063 / MR-1): tilS, tRNA(Ile)-lysidine synthase (Q8EGF9; by sequence model)
- Shewanella woodyi (strain ATCC 51908 / MS32): tilS, tRNA(Ile)-lysidine synthase (B1KNS7; by sequence model)
- Shigella flexneri: tilS, tRNA(Ile)-lysidine synthase (Q7UDQ6; by sequence model)
- Shouchella clausii (strain KSM-K16) (Alkalihalobacillus clausii): tilS, tRNA(Ile)-lysidine synthase (Q5WAE0; by sequence model)
- Solibacter usitatus (strain Ellin6076): tilS, tRNA(Ile)-lysidine synthase (Q01QT2; by sequence model)
- Staphylococcus aureus (strain COL): tilS, tRNA(Ile)-lysidine synthase (Q5HIG6; by sequence model)
- Staphylococcus aureus (strain MRSA252): tilS, tRNA(Ile)-lysidine synthase (Q6GJG2; by sequence model)
- Staphylococcus aureus (strain MSSA476): tilS, tRNA(Ile)-lysidine synthase (Q6GBX9; by sequence model)
- Staphylococcus aureus (strain MW2): tilS, tRNA(Ile)-lysidine synthase (Q8NXZ4; by sequence model)
- Staphylococcus aureus (strain Mu50 / ATCC 700699): tilS, tRNA(Ile)-lysidine synthase (Q99W94; by sequence model)
- Staphylococcus aureus (strain N315): tilS, tRNA(Ile)-lysidine synthase (Q7A7A6; by sequence model)
- Staphylococcus epidermidis (strain ATCC 12228 / FDA PCI 1200): tilS, tRNA(Ile)-lysidine synthase (Q8CQV3; by sequence model)
- Staphylococcus epidermidis (strain ATCC 35984 / DSM 28319 / BCRC 17069 / CCUG 31568 / BM 3577 / RP62A): tilS, tRNA(Ile)-lysidine synthase (Q5HRP5; by sequence model)
- Staurastrum punctulatum (Green alga) (Cosmoastrum punctulatum): tilS, tRNA(Ile)-lysidine synthase, chloroplastic (Q32RX0; by sequence model)
- Streptococcus agalactiae serotype III (strain NEM316): tilS, tRNA(Ile)-lysidine synthase (Q8E7Y2; by sequence model)
- Streptococcus agalactiae serotype V (strain ATCC BAA-611 / 2603 V/R): tilS, tRNA(Ile)-lysidine synthase (Q8E2H4; by sequence model)
- Streptococcus equi subsp. equi (strain 4047): tilS, tRNA(Ile)-lysidine synthase (C0MAT4; by sequence model)
- Streptococcus equi subsp. zooepidemicus (strain H70): tilS, tRNA(Ile)-lysidine synthase (C0MC74; by sequence model)
- Streptococcus equi subsp. zooepidemicus (strain MGCS10565): tilS, tRNA(Ile)-lysidine synthase (B4U5H9; by sequence model)
- Streptococcus gordonii (strain Challis / ATCC 35105 / BCRC 15272 / CH1 / DL1 / V288): tilS, tRNA(Ile)-lysidine synthase (A8B000; by sequence model)
- Streptococcus mutans serotype c (strain ATCC 700610 / UA159): tilS, tRNA(Ile)-lysidine synthase (Q8DWM9; by sequence model)
- Streptococcus pneumoniae (strain 70585): tilS, tRNA(Ile)-lysidine synthase (C1C992; by sequence model)
- Streptococcus pneumoniae (strain ATCC 700669 / Spain 23F-1): tilS, tRNA(Ile)-lysidine synthase (B8ZJI9; by sequence model)
- Streptococcus pneumoniae (strain ATCC BAA-255 / R6): tilS, tRNA(Ile)-lysidine synthase (Q8DRP9; by sequence model)
- Streptococcus pneumoniae (strain CGSP14): tilS, tRNA(Ile)-lysidine synthase (B2IQZ8; by sequence model)
- Streptococcus pneumoniae (strain Hungary19A-6): tilS, tRNA(Ile)-lysidine synthase (B1I6Y3; by sequence model)
- Streptococcus pneumoniae (strain JJA): tilS, tRNA(Ile)-lysidine synthase (C1CH91; by sequence model)
- Streptococcus pneumoniae (strain P1031): tilS, tRNA(Ile)-lysidine synthase (C1CN76; by sequence model)
- Streptococcus pneumoniae (strain Taiwan19F-14): tilS, tRNA(Ile)-lysidine synthase (C1CNP4; by sequence model)
- Streptococcus pneumoniae serotype 19F (strain G54): tilS, tRNA(Ile)-lysidine synthase (B5E578; by sequence model)
- Streptococcus pneumoniae serotype 2 (strain D39 / NCTC 7466): tilS, tRNA(Ile)-lysidine synthase (Q04N53; by sequence model)
- Streptococcus pneumoniae serotype 4 (strain ATCC BAA-334 / TIGR4): tilS, tRNA(Ile)-lysidine synthase (Q97TC5; by sequence model)
- Streptococcus pyogenes serotype M1: tilS, tRNA(Ile)-lysidine synthase (Q9A201; by sequence model)
- Streptococcus pyogenes serotype M18 (strain MGAS8232): tilS, tRNA(Ile)-lysidine synthase (Q8P322; by sequence model)
- Streptococcus pyogenes serotype M3 (strain ATCC BAA-595 / MGAS315): tilS, tRNA(Ile)-lysidine synthase (P0DG00; by sequence model)
- Streptococcus pyogenes serotype M3 (strain SSI-1): tilS, tRNA(Ile)-lysidine synthase (P0DG01; by sequence model)
- Streptococcus pyogenes serotype M6 (strain ATCC BAA-946 / MGAS10394): tilS, tRNA(Ile)-lysidine synthase (Q5XEL7; by sequence model)
- Streptococcus sanguinis (strain SK36): tilS, tRNA(Ile)-lysidine synthase (A3CJX7; by sequence model)
- Streptococcus thermophilus (strain ATCC BAA-250 / LMG 18311): tilS, tRNA(Ile)-lysidine synthase (Q5M6K9; by sequence model)
- Streptococcus thermophilus (strain CNRZ 1066): tilS, tRNA(Ile)-lysidine synthase (Q5M217; by sequence model)
- Streptomyces avermitilis (strain ATCC 31267 / DSM 46492 / JCM 5070 / NBRC 14893 / NCIMB 12804 / NRRL 8165 / MA-4680): tilS, tRNA(Ile)-lysidine synthase (Q82EF1; by sequence model)
- Streptomyces coelicolor (strain ATCC BAA-471 / A3(2) / M145): tilS, tRNA(Ile)-lysidine synthase (Q9X8I6; by sequence model)
- Symbiobacterium thermophilum (strain DSM 24528 / JCM 14929 / IAM 14863 / T): tilS, tRNA(Ile)-lysidine synthase (Q67JG9; by sequence model)
- Synechococcus sp. (strain ATCC 27144 / PCC 6301 / SAUG 1402/1) (Anacystis nidulans): tilS, tRNA(Ile)-lysidine synthase (Q5N517; by sequence model)
- Synechococcus sp. (strain JA-2-3B'a(2-13)) (Cyanobacteria bacterium Yellowstone B-Prime): tilS, tRNA(Ile)-lysidine synthase (Q2JJ74; by sequence model)
- Synechococcus sp. (strain JA-3-3Ab) (Cyanobacteria bacterium Yellowstone A-Prime): tilS, tRNA(Ile)-lysidine synthase (Q2JRN8; by sequence model)
- Synechocystis sp. (strain ATCC 27184 / PCC 6803 / Kazusa): tilS, tRNA(Ile)-lysidine synthase (P74192; by sequence model)
- Thermobifida fusca (strain YX): tilS, tRNA(Ile)-lysidine synthase (Q47KU2; by sequence model)
- Thermosipho africanus (strain TCF52B): tilS, tRNA(Ile)-lysidine synthase (B7IFR8; by sequence model)
- Thermosynechococcus vestitus (strain NIES-2133 / IAM M-273 / BP-1): tilS, tRNA(Ile)-lysidine synthase (Q8DIH2; by sequence model)
- Thermotoga maritima (strain ATCC 43589 / DSM 3109 / JCM 10099 / NBRC 100826 / MSB8): tilS, tRNA(Ile)-lysidine synthase (Q9WZ48; by sequence model)
- Thermotoga sp. (strain RQ2): tilS, tRNA(Ile)-lysidine synthase (B1L8R5; by sequence model)
- Thermus thermophilus (strain ATCC 27634 / DSM 579 / HB8): tilS, tRNA(Ile)-lysidine synthase (Q5SI38)
- Thermus thermophilus (strain ATCC BAA-163 / DSM 7039 / HB27): tilS, tRNA(Ile)-lysidine synthase (Q72IF6)
- Treponema denticola (strain ATCC 35405 / DSM 14222 / CIP 103919 / JCM 8153 / KCTC 15104): tilS, tRNA(Ile)-lysidine synthase (Q73N15; by sequence model)
- Treponema pallidum (strain DSM 117211 / Nichols): tilS, tRNA(Ile)-lysidine synthase (O83388; by sequence model)
- Treponema pallidum subsp. pallidum (strain SS14): tilS, tRNA(Ile)-lysidine synthase (B2S2X0; by sequence model)
- Tropheryma whipplei (strain TW08/27) (Whipple's bacillus): tilS, tRNA(Ile)-lysidine synthase (Q83I94; by sequence model)
- Tropheryma whipplei (strain Twist) (Whipple's bacillus): tilS, tRNA(Ile)-lysidine synthase (Q83MT2; by sequence model)
- Tupiella akineta (Green alga) (Pseudendoclonium akinetum): tilS, tRNA(Ile)-lysidine synthase, chloroplastic (Q3ZJ89; by sequence model)
- Ureaplasma parvum serovar 3 (strain ATCC 700970): tilS, tRNA(Ile)-lysidine synthase (Q9PR68; by sequence model)
- Vibrio atlanticus (strain LGP32) (Vibrio splendidus (strain Mel32)): tilS, tRNA(Ile)-lysidine synthase (B7VIQ1; by sequence model)
- Vibrio campbellii (strain ATCC BAA-1116): tilS, tRNA(Ile)-lysidine synthase (A7MXZ8; by sequence model)
- Vibrio cholerae serotype O1 (strain ATCC 39315 / El Tor Inaba N16961): tilS, tRNA(Ile)-lysidine synthase (Q9KPX0; by sequence model)
- Vibrio cholerae serotype O1 (strain ATCC 39541 / Classical Ogawa 395 / O395): tilS, tRNA(Ile)-lysidine synthase (A5F623; by sequence model)
- Vibrio cholerae serotype O1 (strain M66-2): tilS, tRNA(Ile)-lysidine synthase (C3LPP6; by sequence model)
- Vibrio parahaemolyticus serotype O3:K6 (strain RIMD 2210633): tilS, tRNA(Ile)-lysidine synthase (Q87MF4; by sequence model)
- Vibrio vulnificus (strain CMCP6): tilS, tRNA(Ile)-lysidine synthase (Q8DBE4; by sequence model)
- Vibrio vulnificus (strain YJ016): tilS, tRNA(Ile)-lysidine synthase (Q7MIH8; by sequence model)
- Wigglesworthia glossinidia brevipalpis: tilS, tRNA(Ile)-lysidine synthase (Q8D2F5; by sequence model)
- Wolbachia pipientis subsp. Culex pipiens (strain wPip): tilS, tRNA(Ile)-lysidine synthase (B3CLY6; by sequence model)
- Wolbachia pipientis wMel: tilS, tRNA(Ile)-lysidine synthase (Q73FR9; by sequence model)
- Wolbachia sp. subsp. Brugia malayi (strain TRS): tilS, tRNA(Ile)-lysidine synthase (Q5GTD2; by sequence model)
- Wolbachia sp. subsp. Drosophila simulans (strain wRi): tilS, tRNA(Ile)-lysidine synthase (C0R4S1; by sequence model)
- Wolinella succinogenes (strain ATCC 29543 / DSM 1740 / CCUG 13145 / JCM 31913 / LMG 7466 / NCTC 11488 / FDC 602W) (Vibrio succinogenes): tilS, tRNA(Ile)-lysidine synthase (Q7MR31; by sequence model)
- Xanthomonas campestris pv. campestris (strain 8004): tilS, tRNA(Ile)-lysidine synthase (Q4UWI7; by sequence model)
- Xanthomonas campestris pv. campestris (strain ATCC 33913 / DSM 3586 / NCPPB 528 / LMG 568 / P 25): tilS, tRNA(Ile)-lysidine synthase (Q8P7L3; by sequence model)
- Xanthomonas citri pv. citri (strain 306): tilS, tRNA(Ile)-lysidine synthase (Q8PIY5; by sequence model)
- Xylella fastidiosa (strain 9a5c): tilS, tRNA(Ile)-lysidine synthase (Q9PFJ8; by sequence model)
- Xylella fastidiosa (strain Temecula1 / ATCC 700964): tilS, tRNA(Ile)-lysidine synthase (Q87BE2; by sequence model)
- Yersinia pestis: tilS, tRNA(Ile)-lysidine synthase (Q8ZH50; by sequence model)
- Yersinia pseudotuberculosis serotype I (strain IP32953): tilS, tRNA(Ile)-lysidine synthase (Q667K7; by sequence model)
- Yersinia pseudotuberculosis serotype O:1b (strain IP 31758): tilS, tRNA(Ile)-lysidine synthase (A7FFI7; by sequence model)
- Zygnema circumcarinatum (Green alga): tilS, tRNA(Ile)-lysidine synthase, chloroplastic (Q32RJ9; by sequence model)
- Zymomonas mobilis subsp. mobilis (strain ATCC 31821 / ZM4 / CP4): tilS, tRNA(Ile)-lysidine synthase (Q5NLX8; by sequence model)

Literature: PMID:19847269, PMID:16039592, PMID:15894617, PMID:14527414
